coumarin biosynthesis (via 2-coumarate)

Organisms with evidence: Melilotus albus
Source: MetaCyc

Reactions in order:
1. H+ + cinnamate + oxygen + NADPH => H2O + NADP+ + trans-2-coumarate (EC 1.14.13.14; TRANS-CINNAMATE-2-MONOOXYGENASE-RXN)
   enzyme: cinnamate 2-hydroxylase, gene not recorded; activated by β-D-glucose 6-phosphate
2. UDP-α-D-glucose + trans-2-coumarate => H+ + 2-O-(β-D-glucosyl)-2-hydroxycinnamate + UDP (EC 2.4.1.114; 2.4.1.114-RXN)
   enzyme: o-coumarate glucosyltransferase [Nicotiana tabacum], encoded by TOGT1 (Q9AT54)
   enzyme: 2-coumarate O-β-glucosyltransferase, gene not recorded; inhibited by Zn2+, Cu2+
3. 2-O-(β-D-glucosyl)-2-hydroxycinnamate => cis-coumarinic acid-β-D-glucoside (EC 5.2.1.-; RXN-8035)
   enzyme: 2-coumarate β-D-glucoside isomerase, gene not recorded
4. cis-coumarinic acid-β-D-glucoside + H2O => coumarinate + D-glucopyranose (EC 3.2.1.21; RXN-8036)
   enzyme: coumarinic acid glucoside β-glucosidase, gene not recorded; inhibited by Hg2+
5. H+ + coumarinate => coumarin + H2O (RXN-8037; spontaneous)

Genes (1): TOGT1

Identifier: PWY-5176
Pathway class: Coumarins Biosynthesis
Linked pathways: cinnamate -> phenylpropanoid biosynthesis, initial reactions
Expected taxonomic range: Magnoliopsida
References: PMID 16472213, 15579073, 4153528, 16656000, 5921806, 13673026, 13753452, 14458750, 15579072, 16662108, 16661155, 13917373, 5836500

Summary:
General Background

A widespread group of phenolics in plants termed coumarins constitute lactones of phenylpropanoids with a 2H-benzopyran-2-one nucleus [Brown86] [Seigler98]. At least 1000 natural occurring coumarins, among them about 300 simple coumarins have been found in many families of higher plants [Berenbaum91] with an especially high number of structural variations encountered in the Apiaceae [Seigler98]. The biosynthesis of the simplest member described in this pathway, i.e. coumarin represents both the specific compound and serves as an eponym of the entire compound class.

Coumarin belongs to the most common coumarins in plants. The numerous pharmacological and physiological effects of coumarin and its more complex derivatives such as the furanocoumarins and prenylated coumarins have drawn significant interest of researchers across different scientific areas. Coumarins are known to exhibit anti-inflammatory as well as antioxidant activities and often serve as model compounds for synthetic drugs [PMID 15579073] [PMID 16472213]. Moreover, extensive research into their pharmacological and therapeutic properties for many years has resulted in the acknowledgment of their therapeutic role in the treatment of cancer [PMID 15579072].

About This Pathway

In contrast to most of the coumarins, which are biosynthesized through 4-coumaric acid and umbelliferone, the formation of coumarin occurs via 2-coumaric acid [PMID 4153528]. In general phenylalanine and trans-cinnamic acid are considered the precursor for the coumarin biosynthesis but Stoker [PMID 13917373] also reported the formation of coumarin from cis-cinnamic acid. Although free coumarin is found in small amounts in plants their β-glucoside(s) is the predominant accumulating compound. The corresponding glucosyltransferase has been partially purified from and characterized in Melilotus albus [Kleinhofs67] [PMID 16661155]. Interestingly, the formed trans-2-coumarate β-D-glucoside was not accepted as substrate for the subsequent β-glucosidase reaction. The enzyme only catalyzed the cis-isomer, i.e. coumarinic acid β-D-glucoside (also referred to as bound coumarin - [PMID 14458750]) forming coumarinate [PMID 13753452].

The way the isomerization occurs is not entirely resolved. While there is strong evidence that the trans-cis isomerization occurs spontaneously by means of UV-light [PMID 5921806] [PMID 16656000] the existence of a light-induced isomerase enzyme system has not been ruled out. Stoker [PMID 5836500] presented evidence for the involvement of an isomerase system in this process and found that plants kept in daylight or in the dark did not significantly differ with regard to the amount of coumarin. The last step of the pathway is the spontaneous lactonization of coumarinate forming coumarin.

The typical 'hay' smell of coumarin is only found when plants are injured. It has been established that the glucosylated coumarins accumulate in the vacuole while the β-glucosidase is located to the extraplasmatic space [PMID 16662108]. Hence, the physical contact of the enzyme and its substrate (coumarin glucosides) only occurs after the breakup of the cell and its organelles. Coumarin itself is not a dead end product but is rather readily further metabolized [PMID 13673026].
